OptFlux repository model iIN800: Purine metabolism
Organism: Saccharomyces cerevisiae S288C
34 reactions and 23 genes.

reaction | equation | compartment | EC | gene rule | PMID
Amidophosphoribosyltransferase | 5-phospho-alpha-D-ribose 1-diphosphate_C5H13O14P3 + L-glutamine_C5H10N2O3 -> 5-phospho-D-ribosylamine_C5H12NO7P + L-glutamate_C5H9NO4 + diphosphate_H4O7P2 | cytosol | 2.4.2.14 | ADE4 | -
Phosphoribosylamine--glycine ligase | glycine_C2H5NO2 + 5-phospho-D-ribosylamine_C5H12NO7P + ATP_C10H16N5O13P3 <-> ADP_C10H15N5O10P2 + N(1)-(5-phospho-D-ribosyl)glycinamide_C7H15N2O8P + phosphate_H3O4P | cytosol | 6.3.4.13 | ADE57 | -
Phosphoribosylglycinamide formyltransferase | N(1)-(5-phospho-D-ribosyl)glycinamide_C7H15N2O8P + 10-formyltetrahydrofolate_C20H23N7O7 -> N(2)-formyl-N(1)-(5-phospho-D-ribosyl)glycinamide_C8H15N2O9P + tetrahydrofolate_C19H23N7O6 | cytosol | 2.1.2.2 | ADE8 | -
Phosphoribosylformylglycinamidine synthase | N(2)-formyl-N(1)-(5-phospho-D-ribosyl)glycinamide_C8H15N2O9P + ATP_C10H16N5O13P3 + L-glutamine_C5H10N2O3 -> 2-formamido-N(1)-(5-phospho-D-ribosyl)acetamidine_C8H16N3O8P + ADP_C10H15N5O10P2 + phosphate_H3O4P + L-glutamate_C5H9NO4 | cytosol | 6.3.5.3 | ADE6 | -
ATP adenylyltransferase | ADP_C10H15N5O10P2 + ATP_C10H16N5O13P3 -> P1,P4-bis(5'-adenosyl) tetraphosphate_C20H28N10O19P4 + phosphate_H3O4P | cytosol | 2.7.7.53 | APA2 | -
Phosphoribosylaminoimidazole-succinocarboxamide synthase | L-aspartate_C4H7NO4 + 1-(5-phospho-D-ribosyl)-5-amino-4-imidazolecarboxylate_C9H14N3O9P + ATP_C10H16N5O13P3 <-> ADP_C10H15N5O10P2 + phosphate_H3O4P + (2S)-2-[5-amino-1-(5-phospho-beta-D-ribosyl)imidazole-4-carboxamido]succinic acid_C13H19N4O12P | cytosol | 6.3.2.6 | ADE1 | -
5',5'''-P-1,P-4-tetraphosphate phosphorylase | GTP_C10H16N5O14P3 + ADP_C10H15N5O10P2 -> P1,P4-bis(5'-adenosyl) tetraphosphate_C20H28N10O19P4 + phosphate_H3O4P | cytosol | 2.7.7.53 | APA1 | -
Guanylate kinase | dGMP_C10H14N5O7P + ATP_C10H16N5O13P3 <-> ADP_C10H15N5O10P2 + dGDP_C10H15N5O10P2 | cytosol | 2.7.4.8 | GUK1 | -
Guanylate kinase | GMP_C10H14N5O8P + ATP_C10H16N5O13P3 <-> GDP_C10H15N5O11P2 + ADP_C10H15N5O10P2 | cytosol | 2.7.4.8 | GUK1 | -
5',5'''-P-1,P-4-tetraphosphate phosphorylase | GTP_C10H16N5O14P3 + GDP_C10H15N5O11P2 -> phosphate_H3O4P + P1,P4-bis(5'-guanosyl) tetraphosphate_C20H28N10O21P4 | cytosol | 2.7.7.53 | APA1 | -
Guanylate kinase | dATP_C10H16N5O12P3 + GMP_C10H14N5O8P <-> GDP_C10H15N5O11P2 + dADP_C10H15N5O9P2 | cytosol | 2.7.4.8 | GUK1 | -
Adenylosuccinate lyase | (2S)-2-[5-amino-1-(5-phospho-beta-D-ribosyl)imidazole-4-carboxamido]succinic acid_C13H19N4O12P <-> fumarate_C4H4O4 + 5-amino-1-(5-phospho-D-ribosyl)imidazole-4-carboxamide_C9H15N4O8P | cytosol | 4.3.2.2 | ADE13 | -
Phosphoribosylaminoimidazolecarboxamide formyltransferase | 10-formyltetrahydrofolate_C20H23N7O7 + 5-amino-1-(5-phospho-D-ribosyl)imidazole-4-carboxamide_C9H15N4O8P <-> 5-formamido-1-(5-phospho-D-ribosyl)imidazole-4-carboxamide_C10H15N4O9P + tetrahydrofolate_C19H23N7O6 | cytosol | 2.1.2.3 | ADE17 | -
IMP cyclohydrolase | 5-formamido-1-(5-phospho-D-ribosyl)imidazole-4-carboxamide_C10H15N4O9P <-> IMP_C10H13N4O8P | cytosol | 3.5.4.10 | ADE17 | -
Putative inosine-5'-monophosphate dehydrogenase-like protein | IMP_C10H13N4O8P + NAD(+)_C21H27N7O14P2 -> NADH_C21H29N7O14P2 + xanthosine 5'-phosphate_C10H13N4O9P | cytosol | - | YAR075W | -
GMP synthase [glutamine-hydrolyzing] | xanthosine 5'-phosphate_C10H13N4O9P + ATP_C10H16N5O13P3 + L-glutamine_C5H10N2O3 -> AMP_C10H14N5O7P + GMP_C10H14N5O8P + L-glutamate_C5H9NO4 + diphosphate_H4O7P2 | cytosol | 6.3.5.2 | GUA1 | -
AMP deaminase | AMP_C10H14N5O7P -> IMP_C10H13N4O8P + NH3_H3N | cytosol | 3.5.4.6 | AMD1 | -
IMP cyclohydrolase | 5-formamido-1-(5-phospho-D-ribosyl)imidazole-4-carboxamide_C10H15N4O9P <-> IMP_C10H13N4O8P | cytosol | 3.5.4.10 | ADE16 | -
Adenylosuccinate synthetase | IMP_C10H13N4O8P + L-aspartate_C4H7NO4 + GTP_C10H16N5O14P3 -> GDP_C10H15N5O11P2 + N6-(1,2-dicarboxyethyl)-AMP_C14H18N5O11P + phosphate_H3O4P | cytosol | 6.3.4.4 | ADE12 | -
Adenylosuccinate lyase | N6-(1,2-dicarboxyethyl)-AMP_C14H18N5O11P <-> AMP_C10H14N5O7P + fumarate_C4H4O4 | cytosol | 4.3.2.2 | ADE13 | -
Probable inosine-5'-monophosphate dehydrogenase IMD4 | IMP_C10H13N4O8P + NAD(+)_C21H27N7O14P2 -> NADH_C21H29N7O14P2 + xanthosine 5'-phosphate_C10H13N4O9P | cytosol | 1.1.1.205 | IMD4 | -
Probable inosine-5'-monophosphate dehydrogenase IMD3 | IMP_C10H13N4O8P + NAD(+)_C21H27N7O14P2 -> NADH_C21H29N7O14P2 + xanthosine 5'-phosphate_C10H13N4O9P | cytosol | 1.1.1.205 | IMD3 | -
Putative inosine-5'-monophosphate dehydrogenase IMD1 | IMP_C10H13N4O8P + NAD(+)_C21H27N7O14P2 -> NADH_C21H29N7O14P2 + xanthosine 5'-phosphate_C10H13N4O9P | cytosol | 1.1.1.205 | YAR073W | -
Inosine-5'-monophosphate dehydrogenase IMD2 | IMP_C10H13N4O8P + NAD(+)_C21H27N7O14P2 -> NADH_C21H29N7O14P2 + xanthosine 5'-phosphate_C10H13N4O9P | cytosol | 1.1.1.205 | IMD2 | -
Phosphoribosylaminoimidazolecarboxamide formyltransferase | 10-formyltetrahydrofolate_C20H23N7O7 + 5-amino-1-(5-phospho-D-ribosyl)imidazole-4-carboxamide_C9H15N4O8P <-> 5-formamido-1-(5-phospho-D-ribosyl)imidazole-4-carboxamide_C10H15N4O9P + tetrahydrofolate_C19H23N7O6 | cytosol | 2.1.2.3 | ADE16 | -
Phosphoribosylformylglycinamidine cyclo-ligase | 2-formamido-N(1)-(5-phospho-D-ribosyl)acetamidine_C8H16N3O8P + ATP_C10H16N5O13P3 -> 5-amino-1-(5-phospho-D-ribosyl)imidazole_C8H14N3O7P + ADP_C10H15N5O10P2 + phosphate_H3O4P | cytosol | 6.3.3.1 | ADE57 | -
Phosphoribosylaminoimidazole carboxylase | 1-(5-phospho-D-ribosyl)-5-amino-4-imidazolecarboxylate_C9H14N3O9P <-> 5-amino-1-(5-phospho-D-ribosyl)imidazole_C8H14N3O7P + CO2_CO2 | cytosol | 4.1.1.21 | ADE2 | -
Adenylate cyclase | ATP_C10H16N5O13P3 -> 3',5'-cyclic AMP_C10H12N5O6P + diphosphate_H4O7P2 | cytosol | 4.6.1.1 | CYR1 | -
3',5'-cyclic-nucleotide phosphodiesterase 2 | 3',5'-cyclic AMP_C10H12N5O6P -> AMP_C10H14N5O7P | cytosol | 3.1.4.17 | PDE2 | -
3',5'-cyclic-nucleotide phosphodiesterase 1 | 3',5'-cyclic AMP_C10H12N5O6P -> AMP_C10H14N5O7P | cytosol | 3.1.4.17 | PDE1 | -
3',5'-cyclic-nucleotide phosphodiesterase 2 | 3',5'-cyclic IMP_C10H11N4O7P -> IMP_C10H13N4O8P | cytosol | 3.1.4.17 | PDE2 | -
3',5'-cyclic-nucleotide phosphodiesterase 2 | 3',5'-cyclic GMP_C10H12N5O7P -> GMP_C10H14N5O8P | cytosol | 3.1.4.17 | PDE2 | -
3',5'-cyclic-nucleotide phosphodiesterase 2 | 3',5'-cyclic dAMP_C10H12N5O5P -> dAMP_C10H14N5O6P | cytosol | 3.1.4.17 | PDE2 | -
3',5'-cyclic-nucleotide phosphodiesterase 2 | 3',5'-cyclic CMP_C9H12N3O7P -> CMP_C9H14N3O8P | cytosol | 3.1.4.17 | PDE2 | -

Genes: ADE57, ADE17, APA2, APA1, AMD1, ADE13, ADE4, ADE2, ADE1, ADE6, ADE8, CYR1, YAR075W, PDE2, ADE16, ADE12, IMD4, IMD3, YAR073W, IMD2, PDE1, GUK1, GUA1